MNXR154485: 1-Tetradecanoyl-sn-glycerol-3-phosphate O-acyltransferase (C16:0) (CoA Substrate)

Reaction: 1-tetradecanoyl-2-hexadecanoyl-sn-glycerol-3-phosphate + CoA = hexadecanoyl-CoA + 1-tetradecanoyl-sn-glycerol 3-phosphate
Not balanced or not checked.
Compounds:
- 1-tetradecanoyl-2-hexadecanoyl-sn-glycerol-3-phosphate (MNXM1093514; biggM:pa140160)
- CoA (MNXM727276; chebi:57287), C21H32N7O16P3S, charge -4, SMILES CC(C)(COP(=O)([O-])OP(=O)([O-])OC[C@H]1O[C@@H](N2C=NC3=C2N=CN=C3N)[C@H](O)[C@@H]1OP(=O)([O-])[O-])[C@@H](O)C(=O)NCCC(=O)NCCS
- hexadecanoyl-CoA (MNXM1106160; chebi:57379), C37H62N7O17P3S, charge -4, SMILES CCCCCCCCCCCCCCCC(=O)SCCNC(=O)CCNC(=O)[C@H](O)C(C)(C)COP(=O)([O-])OP(=O)([O-])OC[C@H]1O[C@@H](N2C=NC3=C2N=CN=C3N)[C@H](O)[C@@H]1OP(=O)([O-])[O-]
- 1-tetradecanoyl-sn-glycerol 3-phosphate (MNXM1371573; chebi:72683), C17H33O7P, charge -2, SMILES CCCCCCCCCCCCCC(=O)OC[C@@H](O)COP(=O)([O-])[O-]

The same reaction in each source database:
- BiGG AGPATCOA_MYRS_PALM_c (1-Tetradecanoyl-sn-glycerol-3-phosphate O-acyltransferase (C16:0) (CoA Substrate)): Coenzyme A + 1-tetradecanoyl-2-hexadecanoyl-sn-glycerol-3-phosphate = 1-tetradecanoyl-sn-glycerol 3-phosphate + Palmitoyl-CoA (n-C16:0CoA)
